Ortholog: RNA-binding protein 16
KEGG ortholog K13191
Symbol: RBM16, SCAF8

Functional classification:
KEGG Orthology (KO) > Brite Hierarchies > Protein families: genetic information processing > Transcription machinery
KEGG Orthology (KO) > Brite Hierarchies > Protein families: genetic information processing > Spliceosome
Transcription machinery > Eukaryotic type > RNA polymerase II system > Other transcription-related factors > Transcription termination factor
Spliceosome > Other splicing related proteins > Spliceosome associated proteins (SAPs) > RNA binding proteins (RBPs)

Genes in model organisms:
Homo sapiens (human): SCAF8
Mus musculus (house mouse): Scaf8
Drosophila melanogaster (fruit fly): Isha
Rattus norvegicus (rat): Scaf8
Danio rerio (zebrafish): scaf8

References:
Ajuh P et al. Functional analysis of the human CDC5L complex and identification of its components by mass spectrometry. EMBO J 19:6569-81 (2000) doi:10.1093/emboj/19.23.6569
